Starch and sucrose metabolism in Kluyveromyces marxianus
Subsystem of Kluyveromyces_marxianus-GEM, a genome-scale metabolic model of Kluyveromyces marxianus. It holds 11 reactions and 13 genes.

1. Dextrin 6-alpha-D-glucanohydrolase, EC 3.2.1.33
   H2O + starch ⇌ alpha-D-glucose + amylose  (cytoplasm)
   Genes: GDB1

2. cellobiose glucohydrolase, EC 3.2.1.21
   cellobiose + H2O → 2 beta-D-glucose  (cytoplasm)
   Genes: KLMA_30011

3. cellobiose glucohydrolase, EC 3.2.1.21, 3.2.1.74
   cellobiose + H2O → 2 D-glucose  (cytoplasm)
   Genes: KLMA_30011

4. sucrose alpha-glucohydrolase, EC 3.2.1.20, 3.2.1.26, 3.2.1.48
   H2O + sucrose → alpha-D-glucose + beta-D-fructose  (extracellular)
   Genes: INU1

5. UDPglucose:D-glucose-6-phosphate 1-alpha-D-glucosyltransferase, EC 2.4.1.15
   alpha-D-glucose 6-phosphate + UDP-D-glucose → alpha,alpha-trehalose 6-phosphate + H+ + UDP  (cytoplasm)
   Genes: TPS1 or TPS2 or TSL1

6. Trehalose-6-phosphate phosphohydrolase, EC 3.1.3.12
   alpha,alpha-trehalose 6-phosphate + H2O → phosphate + trehalose  (cytoplasm)
   Genes: TPS2

7. ATP:D-fructose 6-phosphotransferase, EC 2.7.1.1, 2.7.1.4
   ATP + beta-D-fructose → ADP + beta-D-fructose 6-phosphate + H+  (cytoplasm)
   Genes: HXK1

8. UDPglucose:D-glucose-6-phosphate 1-alpha-D-glucosyltransferase, EC 2.4.1.15
   alpha-D-glucose 6-phosphate [mitochondrion] + UDP-D-glucose [mitochondrion] → alpha,alpha-trehalose 6-phosphate [mitochondrion] + H+ [cytoplasm] + UDP [mitochondrion]
   Genes: TPS1 or TPS2 or TSL1

9. UDP-D-glucose[c] => amylose[c]+UDP[c]
   UDP-D-glucose → amylose + H+ + UDP  (cytoplasm)
   Genes: GSY2

10. UDP-D-glucose[c]<=>(1->3)-beta-D-glucan[c]+UDP[c]
   UDP-D-glucose ⇌ (1->3)-beta-D-glucan + H+ + UDP  (cytoplasm)
   Genes: FKS1 or FKS3 or FKS3

11. (1->3)-beta-D-glucan[c]+H2O[c] => alpha-D-glucose[c]
   (1->3)-beta-D-glucan + H2O → alpha-D-glucose  (cytoplasm)
   Genes: BGL2 or KLMA_10234 or KLMA_40105

Genes: GDB1, KLMA_30011, INU1, TPS1, TPS2, TSL1, HXK1, GSY2, BGL2, KLMA_10234, KLMA_40105, FKS1, FKS3